# dehydration protein DpgD
KEGG ortholog K16426
Symbol: dpgD

Reactions catalysed:
4 Malonyl-CoA <=> 3,5-Dihydroxyphenylacetyl-CoA + 3 CoA + 4 CO2 + H2O (R06625)

Pathways:
Biosynthesis of vancomycin group antibiotics (map01055)
Biosynthesis of secondary metabolites (map01110)

Functional classification:
KEGG Orthology (KO) > Brite Hierarchies > Protein families: metabolism > Polyketide biosynthesis proteins
Polyketide biosynthesis proteins > Nonribosomal peptide tailoring proteins > Others

References:
Xu L et al. Complete genome sequence and comparative genomic analyses of the vancomycin-producing Amycolatopsis orientalis. BMC Genomics 15:363 (2014) PMID:24884615
